PAX8-PPARG fusion
KEGG variant 7849v1, Homo sapiens
Type: 
Gene: PAX8  paired box protein Pax-8 isoform PAX8A

Variations:
translocation t(2,3)(q13;p25); COSF: 1216 1220 1224

Networks:
Transcription (cancer) (nt06240)
Thyroid cancer (nt06274)

Diseases:
Thyroid cancer (H00032)

References:
Prensner JR and Chinnaiyan AM. Oncogenic gene fusions in epithelial carcinomas. Curr Opin Genet Dev 19:82-91 (2009) doi:10.1016/j.gde.2008.11.008
Brenner JC and Chinnaiyan AM. Translocations in epithelial cancers. Biochim Biophys Acta 1796:201-15 (2009) doi:10.1016/j.bbcan.2009.04.005
